Relations of Homo sapiens DAXX in PhosphoSitePlus, through Pathway Commons

DAXX has its phosphorylation controlled by ATM [PMID 23405218, 25659035]; ATR [PMID 18077418, 23186163]; CSNK2A1 [PMID 18452278, 18669648, 19415658, 19690332, 20068231, 20363803 and 12 more]; HIPK3 [PMID 12968034, 15128734, 16964243, 18220336, 18669648, 19276368 and 13 more]; MAP3K5 [PMID 19789334, 19789335]; RIPK3 [PMID 12968034, 15128734, 16964243, 18220336, 18669648, 19276368 and 13 more].